Target: Ecto-5'-Nucleotidase
Class: enzyme
Family: Adenosine turnover
Genes: human NT5E; mouse Nt5e; rat Nt5e

Ligands:
dalutrafusp alfa (antibody, binding; pKd 10.2; human)
mupadolimab (antibody, inhibition, selective; pKd 8.1; human)
oleclumab (antibody, binding; pKd 11.4; human; PMID 26854859)
αβ-methyleneADP (inhibitor, inhibition, selective; pIC50 8.7; human; PMID 1169962)
ORIC-533 (inhibitor, inhibition; pIC50 8.0; human)
PSB-0963 (inhibitor, inhibition, selective; pKi 6.8; rat; PMID 20146483)
compound 15 [PMID: 32045236] (inhibitor, inhibition; pKi 8.5; human; PMID 32045236)
compound 15 [PMID: 32045236] (inhibitor, inhibition; pKi 7.8; rat; PMID 32045236)
compound 15 [PMID: 32045236] (inhibitor, inhibition; pKi 8.4; human; PMID 32045236)
compound 49 [PMID: 36529947] (inhibitor, inhibition; pIC50 9.8; human; PMID 36529947)
quemliclustat (inhibitor, inhibition; pKi 11.3; human; PMID 31334635)
quercetin (inhibitor, inhibition; pKi 7.3; rat; PMID 20146483)
NUCC-0227579 (binding; pKd 6.0; human; PROTAC degrader; PMID 42367174)